a 2-acyl-6-[6-phosphoethanolamine-alpha-D-mannosyl-(1->2)-alpha-D-mannosyl-(1->6)-2-phosphoethanolamine-alpha-D-mannosyl-(1->4)-alpha-D-glucosaminyl]-1-(1-radyl,2-acyl-sn-glycero-3-phospho)-1D-myo-inositol + [protein]-C-terminal L-amino acid = [protein]-C-terminal carboxyl phosphoethanolamide-GPI(H7) + H2O
Rhea reaction RHEA:83791

Left side:
- a 2-acyl-6-[6-phosphoethanolamine-alpha-D-mannosyl-(1->2)-alpha-D-mannosyl-(1->6)-2-phosphoethanolamine-alpha-D-mannosyl-(1->4)-alpha-D-glucosaminyl]-1-(1-radyl,2-acyl-sn-glycero-3-phospho)-1D-myo-inositol [2-acyl-6-[6-phosphoethanolamine-α-D-mannosyl-(1→2)-α-D-mannosyl-(1→6)-2-phosphoethanolamine-α-D-mannosyl-(1→4)-α-D-glucosaminyl]-1-(1-radyl,2-acyl-sn-glycero-3-phospho)-1D-myo-inositol zwitterion]: CHEBI:144079; formula C39H69N3O38P3R3, charge 0; SMILES [1*]OC[C@@H](COP(=O)([O-])O[C@@H]1[C@H](OC([3*])=O)[C@H](O)[C@@H](O)[C@H](O)[C@H]1O[C@H]1O[C@H](CO)[C@@H](O[C@H]2O[C@H](CO[C@H]3O[C@H](CO)[C@@H](O)[C@H](O)[C@@H]3O[C@H]3O[C@H](COP(=O)([O-])OCC[NH3+])[C@@H](O)[C@H](O)[C@@H]3O)[C@@H](O)[C@H](O)[C@@H]2OP(=O)([O-])OCC[NH3+])[C@H](O)[C@H]1[NH3+])OC([2*])=O
- [protein]-C-terminal L-amino acid: GENERIC:17349; reactive part C-terminal proteinogenic amino-acid residue (CHEBI:90782)
Right side:
- [protein]-C-terminal carboxyl phosphoethanolamide-GPI(H7): GENERIC:20218; reactive part a 2-acyl-6-[amino acid carboxyl end amidated-6-phosphoethanolamine-alpha-D-mannosyl-(1->2)-alpha-D-mannosyl-(1->6)-2-phosphoethanolamine-alpha-D-mannosyl-(1->4)-alpha-D-glucosaminyl]-1-(1-radyl,2-acyl-sn-glycero-3-phospho)-1D-myo-inositol residue (CHEBI:233232)
- H2O [water]: CHEBI:15377; formula H2O, charge 0; SMILES O
Reaction SMILES (left to right): [1*]OC[C@@H](COP(=O)([O-])O[C@@H]1[C@H](OC([3*])=O)[C@H](O)[C@@H](O)[C@H](O)[C@H]1O[C@H]1O[C@H](CO)[C@@H](O[C@H]2O[C@H](CO[C@H]3O[C@H](CO)[C@@H](O)[C@H](O)[C@@H]3O[C@H]3O[C@H](COP(=O)([O-])OCC[NH3+])[C@@H](O)[C@H](O)[C@@H]3O)[C@@H](O)[C@H](O)[C@@H]2OP(=O)([O-])OCC[NH3+])[C@H](O)[C@H]1[NH3+])OC([2*])=O.*N[C@@H](*)C(=O)[O-]>>*N[C@@H]([4*])C(=O)NCCOP(=O)([O-])OC[C@H]1O[C@H](O[C@@H]2[C@@H](OC[C@H]3O[C@H](O[C@H]4[C@H](O)[C@@H]([NH3+])[C@@H](O[C@@H]5[C@@H](O)[C@H](O)[C@@H](O)[C@@H](OC([3*])=O)[C@H]5OP(=O)([O-])OC[C@H](CO[1*])OC([2*])=O)O[C@@H]4CO)[C@@H](OP(=O)([O-])OCC[NH3+])[C@@H](O)[C@@H]3O)O[C@H](CO)[C@@H](O)[C@@H]2O)[C@@H](O)[C@@H](O)[C@@H]1O.[H]O[H]
Status: preliminary, chemically balanced.
Comment: Indirect evidence based on complementation studies.

Enzymes curated in Swiss-Prot (5 proteins, 5 organisms):
- Bos taurus (Bovine): PIGK, GPI-anchor transamidase (Q3MHZ7; physiological direction left-to-right; by similarity)
- Homo sapiens (Human): PIGK, GPI-anchor transamidase (Q92643; physiological direction left-to-right; curator inference; PMID:37684232)
- Mus musculus (Mouse): Pigk, GPI-anchor transamidase (Q9CXY9; physiological direction left-to-right; by similarity)
- Pongo abelii (Sumatran orangutan) (Pongo pygmaeus abelii): PIGK, GPI-anchor transamidase (Q5R6L8; physiological direction left-to-right; by similarity)
- Sus scrofa (Pig): PIGK, GPI-anchor transamidase (Q4KRV1; physiological direction left-to-right; by similarity)

Literature: PMID:10793132, PMID:37684232, PMID:12802054
